# down-regulator of transcription 1
KEGG ortholog K21751
Symbol: DR1, NC2-beta

Functional classification
  KEGG Orthology (KO) > Brite Hierarchies > Protein families: genetic information processing > Transcription machinery
  KEGG Orthology (KO) > Brite Hierarchies > Protein families: genetic information processing > Chromosome and associated proteins
  Transcription machinery > Eukaryotic type > RNA polymerase II system > Other transcription-related factors > Others
  Chromosome and associated proteins > Eukaryotic type > Histone modification proteins > HAT complexes > ATAC complex

Genes in model organisms
  Homo sapiens (human): DR1
  Mus musculus (house mouse): Dr1
  Drosophila melanogaster (fruit fly): NC2beta
  Caenorhabditis elegans (nematode): dro-1
  Saccharomyces cerevisiae (budding yeast): NCB2
  Arabidopsis thaliana (thale cress): NF-YB12, NF-YB13
  Rattus norvegicus (rat): Dr1
  Danio rerio (zebrafish): dr1
  Schizosaccharomyces pombe (fission yeast): ncb2
  Oryza sativa japonica (Japanese rice): 4345446

References
  Inostroza JA et al. Dr1, a TATA-binding protein-associated phosphoprotein and inhibitor of class II gene transcription. Cell 70:477-89 (1992) PMID:1339312
  Goppelt A et al. A mechanism for repression of class II gene transcription through specific binding of NC2 to TBP-promoter complexes via heterodimeric histone fold domains. EMBO J 15:3105-16 (1996) PMID:8670811
